PLCB2: pathway-derived functional interactions
Reactome functional interaction network. Organism: Homo sapiens.

- PLCB2 acts on [activation] MAPK14.
- PLCB2 acts on and is acted on by [activation, catalysis, same complex, shared input] GNA11, GNA14, GNA15, GNAQ.
- PLCB2 acts on and is acted on by [catalysis, shared input] PLCB1, PLCB3, PLCB4.
- PLCB2 is acted on by [activation, same complex, shared input] GNB1, GNG2.
- PLCB2 is acted on by [activation] GNB5, RAC1, S1PR1, TGM2.
- PLCB2 is acted on by [catalysis, same complex, shared input] GRIK3.
- PLCB2 is functionally linked, without direction, to [same complex, shared input] EDN1, EDNRA, EDNRB, GNB3, GNG13, SNCA.